MNXR151383: TRANS-RXN-200.ce

Reaction: PMF (MNXM01) [side 1] + trans-zeatin (MNXM1371472) [side 1] = PMF (MNXM01) [side 2] + trans-zeatin (MNXM1371472) [side 2]
Mass and charge balanced. Transport between compartments.

The same reaction in each source database:
- MetaCyc TRANS-RXN-200: trans-zeatin [outside] + H+ [outside] => trans-zeatin [inside] + H+ [inside]
- ModelSEED rxn27355 (TRANS-RXN-200.ce): H+ [outside] + Zeatin [outside] = H+ [inside] + Zeatin [inside]
